Category: X786
Organism: Homo sapiens
Source: CSPA celltype, cell type

Members (159):
1. ABCB1, ADAM10, ADCY9, ADGRE2, ADGRE5, ADGRG6, ADGRL2, AGRN, ALCAM, AMBP, ANO6, ANPEP, ATP1B1, ATP1B3, ATP6V0A1, ATRN, AXL, BCAM, BSG, BST2, C4A, CA12, CACNA2D1, CADM1, CCDC80, CD109, CD151, CD200, CD276, CD40, CD44, CD47, CD58, CD6, CD63, CD70, CD74, CD82, CDCP1, CDH13, CDH2, CDH6, CEMIP2, CHST6, CLDND1, CLMP, CLPTM1, COL1A2, COLEC12, DMTF1
2. DNASE1L1, DPP4, DSG2, ECE1, EGFR, ELFN2, ELOVL4, ENPEP, EPHA2, EPHB2, F3, F5, FAM171A1, FAM234A, FGFRL1, FN1, GFRA1, GGT1, GPC1, HEG1, HSP90B1, HSPG2, HYOU1, ICAM1, ICAM5, IL1R2, INTS12, ITGA1, ITGA2, ITGA3, ITGA5, ITGAV, ITGB1, JAG1, KIAA1549, KIRREL1, LAMA3, LAMP1, LRP11, LTBR, LUM, MCAM, MICA, MME, MPO, MPZL1, MRC2, NCAM1, NCSTN, NPTN
3. NRP1, NRP2, NT5E, OSMR, PLAU, PLXNA1, PLXNB2, PLXNC1, PON1, PRNP, PROCR, PTGFRN, PTPRC, PTPRF, PTPRG, PTPRJ, PTPRK, PTPRM, PVR, RERG, SCARB1, SDK2, SEL1L, SEMA4B, SEMA7A, SERPINF1, SIGLEC5, SIGLEC9, SIRPA, SLC19A1, SLC1A4, SLC1A5, SLC22A4, SLC26A2, SLC29A1, SLC2A1, SLC2A5, SLC39A14, SLC39A6, SLC3A2, SLC44A2, SLC4A7, SLC6A6, SLC7A1, SORCS1, STT3B, TFRC, TGFBR2, THBS1, TMEM30A
4. TNC, TPBG, TTYH3, ULBP2, UNC5A, VASN, VCAM1, VCAN, VNN1